2,4'-bisphenol F
Gallus gallus, Comparative Toxicogenomics Database, MeSH C047971

2,4'-bisphenol F results in increased expression of mRNA:
- APOV1, CYP1A4, CYP7B1, FGF19, PDK4, VTG2 (PMID 33683738)

2,4'-bisphenol F results in decreased expression of mRNA:
- AVD, IGF1, SCD, THRSP (PMID 33683738)

Effects on cell and tissue processes:
- 2,4'-bisphenol F results in increased positive regulation of cell death, in Liver, Hepatocytes (PMID 33683738)
